7,8-dihydroxykynurenate 8,8a-dioxygenase
EC 1.13.11.10
Class: Oxidoreductases > Acting on single donors with incorporation of molecular oxygen (oxygenases) > With incorporation of two atoms of oxygen
Systematic name: 7,8-dihydroxykynurenate:oxygen 8,8a-oxidoreductase (ring-opening)
Also called: 7,8-dihydroxykynurenate oxygenase; 7,8-dihydroxykynurenate 8,8alpha-dioxygenase; 7,8-dihydroxykynurenate:oxygen 8,8a-oxidoreductase (decyclizing)

Reaction
- 7,8-dihydroxykynurenate + O2 = 5-(3-carboxy-3-oxopropenyl)-4,6-dihydroxypyridine-2-carboxylate

Reactions in KEGG
- 7,8-Dihydroxykynurenate + Oxygen <=> 5-(3'-Carboxy-3'-oxopropenyl)-4,6-dihydroxypicolinate (R03253)

Substrates
- 7,8-dihydroxykynurenate; O2

Products
- 5-(3-carboxy-3-oxopropenyl)-4,6-dihydroxypyridine-2-carboxylate

Pathways
- Tryptophan metabolism (map00380)

Comment
- Requires Fe2+.

History
- EC 1.13.11.10 created 1965 as EC 1.13.1.10, transferred 1972 to EC 1.13.11.10

References
- Kuno S et al. Enzymatic degradation of kynurenic acid. Fed Proc 20:3 (1961)
